SB 222200
Mus musculus, Comparative Toxicogenomics Database, MeSH C109112

SB 222200 results in increased expression of protein:
- Drd1 (PMID 19500601)
